Lipopolysaccharide biosynthesis in Escherichia coli
Subsystem of Kim2021 - Development of a Genome-Scale Metabolic Model and Phenome Analysis of the Probiotic Escherichia coli Strain Nissle 1917 (BioModels BIOMD0000001062), a genome-scale metabolic model of Escherichia coli. It holds 12 reactions and 11 genes.
The model assigns no subsystems; reactions are grouped by the KEGG pathway of their KEGG reaction, so a group may be only a fragment of its pathway.

1. Sedoheptulose 7-phosphate isomerase, EC 5.3.1.28
   Sedoheptulose 7-phosphate => D-Glycero-D-manno-heptose 7-phosphate  (cytosol)
   Genes: gmhA

2. D-glycero-D-manno-hepose 1-phosphate adenyltransferase, EC 2.7.7.70
   ATP + D-Glycero-D-manno-heptose 1-phosphate + H+ => ADP-D-glycero-D-manno-heptose + Diphosphate  (cytosol)
   Genes: hldE

3. ADP-D-glycero-D-manno-heptose epimerase, EC 5.1.3.20
   ADP-D-glycero-D-manno-heptose => ADP-L-glycero-D-manno-heptose  (cytosol)
   Genes: rfaD

4. 3-deoxy -D-manno-octulosonic -acid 8-phosphate synthase, EC 2.5.1.55
   D-Arabinose 5-phosphate + H2O + Phosphoenolpyruvate => 3-Deoxy-D-manno-octulosonate 8-phosphate + Phosphate  (cytosol)
   Genes: kdsA

5. UDP-N-acetylglucosamine acyltransferase, EC 2.3.1.129
   (R)-3-Hydroxytetradecanoyl-[acyl-carrier protein] + UDP-N-acetyl-D-glucosamine <=> Acyl carrier protein + UDP-3-O-(3-hydroxytetradecanoyl)-N-acetylglucosamine  (cytosol)
   Genes: acpP and lpxA

6. UDP-3-O-acetylglucosamine deacetylase, EC 3.5.1.108
   UDP-3-O-(3-hydroxytetradecanoyl)-N-acetylglucosamine + H2O => Acetate + UDP-3-O-(3-hydroxytetradecanoyl)-D-glucosamine  (cytosol)
   Genes: lpxC

7. UDP-3-O-(3-hydroxymyristoyl)glucosamine acyltransferase, EC 2.3.1.191
   (R)-3-Hydroxytetradecanoyl-[acyl-carrier protein] + UDP-3-O-(3-hydroxytetradecanoyl)-D-glucosamine => Acyl carrier protein + H+ + UDP-2,3-bis(3-hydroxytetradecanoyl)glucosamine  (cytosol)
   Genes: lpxD

8. UDP-sugar hydrolase, EC 3.6.1.54
   UDP-2,3-bis(3-hydroxytetradecanoyl)glucosamine + H2O => 2,3-Bis(3-hydroxytetradecanoyl)-beta-D-glucosaminyl 1-phosphate + 2 H+ + UMP  (cytosol)
   Genes: lpxH

9. Lipid A disaccaride synthase, EC 2.4.1.182
   2,3-Bis(3-hydroxytetradecanoyl)-beta-D-glucosaminyl 1-phosphate + UDP-2,3-bis(3-hydroxytetradecanoyl)glucosamine => Lipid A Disaccharide + H+ + UDP  (cytosol)
   Genes: lpxB

10. Tetraacyldisaccharide 4'kinase, EC 2.7.1.130
   ATP + Lipid A Disaccharide => ADP + H+ + 2,3,2'3'-Tetrakis(beta-hydroxymyristoyl)-D-glucosaminyl-1,6-beta-D-glucosamine 1,4'-bisphosphate  (cytosol)

11. 3-deoxy-D-manno-octulosonic acid transferase, EC 2.4.99.12
   CMP-3-deoxy-D-manno-octulosonate + 2,3,2'3'-Tetrakis(beta-hydroxymyristoyl)-D-glucosaminyl-1,6-beta-D-glucosamine 1,4'-bisphosphate => KDO-lipid IV(A) + CMP + H+  (cytosol)
   Genes: waaA

12. 3-deoxy-D-manno-octulosonic acid transferase, EC 2.4.99.13
   CMP-3-deoxy-D-manno-octulosonate + KDO-lipid IV(A) => CMP + H+ + KDO(2)-lipid IV(A)  (cytosol)
   Genes: waaA

Genes: waaA, lpxH, lpxB, gmhA, rfaD, hldE, kdsA, lpxD, lpxC, acpP, lpxA